EC 3.4.4.16: subtilopeptidase A (BRENDA)
Class: Hydrolases > Acting on peptide bonds (peptidases) > Peptidyl peptide hydrolases (deleted sub-subclass)
transferred to EC 3.4.21.62, EC 3.4.21.63, EC 3.4.21.64, EC 3.4.21.65, EC 3.4.21.66, EC 3.4.21.67